Fatty acid beta-oxidation in Klebsiella variicola (strain 342) (Klebsiella pneumoniae)

Class: Lipid metabolism

Member: Fatty acid oxidation complex subunit alpha, gene fadB (KPK_5333), UniProt B5XYH0, EC 4.2.1.17, 5.1.2.3, 5.3.3.8, 1.1.1.35
  a (3S)-3-hydroxyacyl-CoA + NAD(+) = a 3-oxoacyl-CoA + NADH + H(+) [RHEA:22432]
  a (3S)-3-hydroxyacyl-CoA = a (2E)-enoyl-CoA + H2O [RHEA:16105]
  a 4-saturated-(3S)-3-hydroxyacyl-CoA = a (3E)-enoyl-CoA + H2O [RHEA:20724]
  (3S)-3-hydroxybutanoyl-CoA = (3R)-3-hydroxybutanoyl-CoA [RHEA:21760]
  a (3Z)-enoyl-CoA = a 4-saturated (2E)-enoyl-CoA [RHEA:45900]
  a (3E)-enoyl-CoA = a 4-saturated (2E)-enoyl-CoA [RHEA:45228]
  Function: Involved in the aerobic and anaerobic degradation of long-chain fatty acids via beta-oxidation cycle. Catalyzes the formation of 3-oxoacyl-CoA from enoyl-CoA via L-3-hydroxyacyl-CoA. It can also use D-3-hydroxyacyl-CoA and cis-3-enoyl-CoA as substrate.
  Evidence for the pathway: by sequence model
Member: 3-ketoacyl-CoA thiolase, gene fadI (KPK_1415), UniProt B5XVW1, EC 2.3.1.16
  an acyl-CoA + acetyl-CoA = a 3-oxoacyl-CoA + CoA [RHEA:21564]
  Location: Cytoplasm
  Function: Catalyzes the final step of fatty acid oxidation in which acetyl-CoA is released and the CoA ester of a fatty acid two carbons shorter is formed.
  Evidence for the pathway: by sequence model
Member: Fatty acid oxidation complex subunit alpha, gene fadJ (KPK_1416), UniProt B5XVW2, EC 4.2.1.17, 5.1.2.3, 1.1.1.35
  a (3S)-3-hydroxyacyl-CoA = a (2E)-enoyl-CoA + H2O [RHEA:16105]
  a 4-saturated-(3S)-3-hydroxyacyl-CoA = a (3E)-enoyl-CoA + H2O [RHEA:20724]
  a (3S)-3-hydroxyacyl-CoA + NAD(+) = a 3-oxoacyl-CoA + NADH + H(+) [RHEA:22432]
  (3S)-3-hydroxybutanoyl-CoA = (3R)-3-hydroxybutanoyl-CoA [RHEA:21760]
  Location: Cytoplasm
  Evidence for the pathway: by sequence model
